Organism: Homo sapiens

Regulation collected from pathway and interaction resources:
PRKAA1 (5'-AMP-activated protein kinase catalytic subunit alpha-1) acts on [this gene product] [PhosphoSite, REACH, iPTMnet; PMID 26456332]
E2F4 (Transcription factor E2F4) regulates transcription of [this gene product] [HTRIdb; PMID 17531812]
Phosphorylation at Ser437 by PRKAA1 [PhosphoSite, REACH; PMID 26456332]
Binding partners, no direction known: ABL1 [DOMINO, SPIKE; PMID 17474147]; CRK [DOMINO, SPIKE; PMID 17474147]; FYN [DOMINO, SPIKE; PMID 17474147]; HOXC8 [HINT, HuRI, IntAct; PMID 33961781, 32296183]; HRAS [DIP, HINT; PMID 21512128, 23382219]; KRIT1 [HINT, LMPID; PMID 25059659]; LRP8 [HINT, HPRD; PMID 12169628, 24705369]; NCK1 [DOMINO, SPIKE; PMID 17474147]; PIK3R1 [DOMINO, SPIKE; PMID 17474147]; PLCG1 [DOMINO, InnateDB, Lit-BM-17, SPIKE; PMID 17474147]; SELP [BioGRID, HINT, HPRD, InnateDB, Lit-BM-17; PMID 11237770, 23382219]; SKIL [HPRD, SPIKE; PMID 15231748]; SRC [DOMINO, SPIKE; PMID 17474147]

Intercellular roles and location: intracellular

Target: SNX17
Identifier: Q15036
Protein name: Sorting nexin-17